Fatty Acid Metabolism in Mus musculus
Subsystem of iMM1415, a genome-scale metabolic model of Mus musculus. It holds 42 reactions and 18 genes.

- 3-Oxodecanoyl-CoA + CoA → Acetyl-CoA + Octanoyl-CoA (n-C8:0CoA) in the peroxisome/glyoxysome. Acetyl CoA C acetyltransferase  octanoyl CoA   peroxisomal (EC 2.3.1.9, 2.3.1.16), encoded by Acaa1a. Rhea 31087, 31089; KEGG R03778; MetaNetX MNXR95198.
- Acetyl-CoA + L-Carnitine ⇌ O Acetylcarnitine C9H17NO4 + CoA in the peroxisome/glyoxysome. Carnitine O acetyltransferase  reverse direction  peroxisomal (EC 2.3.1.7), encoded by Crat. Rhea 21136, 21137; KEGG R02396; MetaNetX MNXR96926.
- 3-Oxododecanoyl-CoA + CoA → Acetyl-CoA + Decanoyl-CoA (n-C10:0CoA) in the peroxisome/glyoxysome. Acetyl CoA C acyltransferase  decanoyl CoA   peroxisomal (EC 2.3.1.9), encoded by Acaa1a. MetaNetX MNXR95199.
- 3-Oxotetradecanoyl-CoA + CoA → Acetyl-CoA + Dodecanoyl-CoA (n-C12:0CoA) in the peroxisome/glyoxysome. Acetyl CoA C acetyltransferase  dodecanoyl   peroxisomal (EC 2.3.1.9, 2.3.1.16), encoded by Acaa1a. Rhea 31093, 31094; KEGG R03858; MetaNetX MNXR95201.
- 3-Oxohexadecanoyl-CoA + CoA → Acetyl-CoA + Tetradecanoyl-CoA (n-C14:0CoA) in the peroxisome/glyoxysome. Acetyl CoA acyltransferase  tetradecanoyl CoA   peroxisomal (EC 2.3.1.9, 2.3.1.16, 2.3.1.155), encoded by Acaa1a. Rhea 18163, 18164; KEGG R03991; MetaNetX MNXR95203.
- 3-Oxooctadecanoyl-CoA + CoA → Acetyl-CoA + Palmitoyl-CoA (n-C16:0CoA) in the peroxisome/glyoxysome. Acetyl CoA acyltransferase  hexadecanoyl CoA   peroxisomal, encoded by Acaa1a. Rhea 35282, 35280; MetaNetX MNXR95204.
- O2 + Palmitoyl-CoA (n-C16:0CoA) → Hydrogen peroxide + Trans-Hexadec-2-enoyl-CoA in the peroxisome/glyoxysome. Acyl CoA oxidase  hexadecanoyl CoA   peroxisomal, encoded by Acox1 or Acox1. Rhea 40169, 40168; MetaNetX MNXR95367.
- H2O + Palmitoyl-CoA (n-C16:0CoA) → CoA + H+ + Hexadecanoate (n-C16:0) in the peroxisome/glyoxysome. Peroxisomal acyl CoA thioesterase (EC 3.1.2.22, 3.1.2.2), encoded by Acot2 or Acot8 or Acot8 or Acot8. Rhea 16648, 16645; KEGG R01274; MetaNetX MNXR99131.
- 3 Oxohexacosyl CoA C47H80N7O18P3S + CoA → Acetyl-CoA + Tetracosanoyl CoA n C240CoA C45H78N7O17P3S in the peroxisome/glyoxysome. Acetyl CoA acyltransferase  tetracosanoyl CoA   peroxisomal, encoded by Acaa1a. MetaNetX MNXR95205.
- Dodecanoyl-ACP (n-C12:0ACP) + H2O ⇌ Acyl carrier protein + Dodecanoate (n-C12:0) + H+ in the cytosol. Fatty-acyl-ACP hydrolase (EC 3.1.2.21), encoded by Olah. MetaNetX MNXR99087.
- Acyl carrier protein + Acetyl-CoA ⇌ Acetyl-ACP + CoA in the cytosol. Acetyl-CoA ACP transacylase (EC 2.3.1.180, 2.3.1.85, 2.3.1.86, 2.3.1.179, 2.3.1.-, 2.3.1.38, 2.3.1.41), encoded by Fasn. KEGG R01624; MetaNetX MNXR95376.
- H2O + Myristoyl-ACP (n-C14:0ACP) ⇌ Acyl carrier protein + H+ + Tetradecanoate (n-C14:0) in the cytosol. Fatty-acyl-ACP hydrolase (EC 3.1.2.14), encoded by Olah. MetaNetX MNXR99089.
- H2O + Cis-tetradec-7-enoyl-[acyl-carrier protein] (n-C14:1) ⇌ Acyl carrier protein + H+ + Tetradecenoate (n-C14:1) in the cytosol. Fatty-acyl-ACP hydrolase (EC 3.1.2.14), encoded by Olah. MetaNetX MNXR99093.
- H2O + Palmitoyl-ACP (n-C16:0ACP) ⇌ Acyl carrier protein + H+ + Hexadecanoate (n-C16:0) in the cytosol. Fatty-acyl-ACP hydrolase (EC 3.1.2.14), encoded by Olah. MetaNetX MNXR99097.
- H2O + Cis-hexadec-9-enoyl-[acyl-carrier protein] (n-C16:1) ⇌ Acyl carrier protein + H+ + Hexadecenoate (n-C16:1) in the cytosol. Fatty-acyl-ACP hydrolase (EC 3.1.2.14), encoded by Olah. MetaNetX MNXR99103.
- H2O + Octadecanoyl-ACP (n-C18:0ACP) ⇌ Acyl carrier protein + H+ + Octadecanoate (n-C18:0) in the cytosol. Fatty acyl ACP hydrolase (EC 3.1.2.14), encoded by Olah. MetaNetX MNXR99106.
- H2O + Cis-octadec-11-enoyl-[acyl-carrier protein] (n-C18:1) ⇌ Acyl carrier protein + H+ + Octadecenoate (n-C18:1) in the cytosol. Fatty acyl ACP hydrolase (EC 3.1.2.14), encoded by Olah. MetaNetX MNXR99113.
- H2O + Linoleic acid ACP (all cis) ⇌ Acyl carrier protein + H+ + Linoleic acid (all cis C18:2) n-6 in the cytosol. Fatty-acyl-ACP hydrolase, no gene assigned. MetaNetX MNXR99116.
- H2O + Linoelaidic acid ACP (all trans) ⇌ Acyl carrier protein + H+ + Linoelaidic acid (all trans C18:2) in the cytosol. Fatty-acyl-ACP hydrolase, no gene assigned. MetaNetX MNXR99117.
- H2O + Octadecynoyl ACP n C182ACP C29H51N2O8PRS ⇌ Acyl carrier protein + H+ + Octadecadienoate n C182 C18H31O2 in the cytosol. Fatty acyl ACP hydrolase, encoded by Olah. MetaNetX MNXR99118.
- Acyl carrier protein + Malonyl CoA C24H33N7O19P3S ⇌ CoA + Malonyl-[acyl-carrier protein] in the cytosol. Malonyl-CoA-ACP transacylase (EC 2.3.1.85, 2.3.1.86, 2.3.1.0, 2.3.1.39, 2.3.1.-), encoded by Fasn. KEGG R01626; MetaNetX MNXR101421.
- CoA + 4,8 dimethylnonanoyl carnitine → L-Carnitine + 4,8 dimethylnonanoyl-CoA in the mitochondria. DMNONCRNCPT2, no gene assigned. MetaNetX MNXR96377.
- O Acetylcarnitine C9H17NO4 + CoA ⇌ Acetyl-CoA + L-Carnitine in the mitochondria. Carnitine O aceyltransferase  mitochondrial (EC 2.3.1.7), encoded by Crat. Rhea 21136, 21137; KEGG R02396; MetaNetX MNXR96926.
- Acetyl-CoA + ATP C10H12N5O13P3 + Bicarbonate → ADP C10H12N5O10P2 + H+ + Malonyl CoA C24H33N7O19P3S + Phosphate in the mitochondria. Acetyl Coa carboxylase  mitochondrial (EC 6.4.1.2), encoded by Acacb. Rhea 11308, 11311; KEGG R00742; MetaNetX MNXR95219.
- H+ + Malonyl CoA C24H33N7O19P3S → Acetyl-CoA + CO2 in the mitochondria. Malonyl-CoA Decarboxylase, mitochondrial (EC 4.1.1.9), encoded by Mlycd. Rhea 18781, 18782; KEGG R00233; MetaNetX MNXR101412.
- Acyl carrier protein + Malonyl CoA C24H33N7O19P3S ⇌ CoA + Malonyl-[acyl-carrier protein] in the mitochondria. Malonyl CoA ACP transacylase  mitochondrial (EC 2.3.1.85, 2.3.1.86, 2.3.1.0, 2.3.1.39, 2.3.1.-), encoded by Mcat or Mcat. KEGG R01626; MetaNetX MNXR101421.
- L-Carnitine + 4,8 dimethylnonanoyl-CoA ⇌ CoA + 4,8 dimethylnonanoyl carnitine in the peroxisome/glyoxysome. Carnitine dimethyl nonanoyl transferase, revsible, peroxisomal, encoded by Crot or Crat. MetaNetX MNXR96377.
- Acetyl-CoA + L-Carnitine ⇌ O Acetylcarnitine C9H17NO4 + CoA in the endoplasmic reticulum. Carnitine O-acetyltransferase, endolasmic reticulum (EC 2.3.1.7), encoded by Crat. Rhea 21136, 21137; KEGG R02396; MetaNetX MNXR96926.
- Trans-Dodec-2-enoyl-CoA ⇌ 3-dodecenoyl CoA in the mitochondria. Dodecenoyl-Coenzyme A delta isomerase, encoded by Eci1. MetaNetX MNXR97183.
- Formyl-CoA(4-) + H2O → CoA + Formate + 5 H+ in the cytosol. Formyl coa hydrolase (EC 3.1.2.10), no gene assigned. Rhea 19741, 19743; KEGG R00521; MetaNetX MNXR99473.
- Formate + NAD+ → CO2 + NADH in the cytosol. Formate dehydrogenase (EC 1.2.1.2), encoded by Aldh1l1. Rhea 15988, 15987; KEGG R00519; MetaNetX MNXR99475.
- 4 H+ + 2-Hydroxyphytanoyl-CoA → Formyl-CoA(4-) + Pristanal c in the peroxisome/glyoxysome. 2-hydroxyphytanoyl-CoA lyase (EC 4.1.2), encoded by 26062. MetaNetX MNXR100684.
- Chsterol c + Phosphatidylcholine (homo sapiens) → Lysophosphatidylcholine (homo sapiens) + Cholesterol ester (from FULLR2) in the extracellular space. Lecithin-cholesterol acyltransferase, encoded by Lcat. MetaNetX MNXR101020.
- H2O + NAD+ + Pristanal c → 2 H+ + NADH + Pristanic acid in the cytosol. Aldehyde dehydrogenase (pristanal, NAD), encoded by Aldh3a2. MetaNetX MNXR95747.
- Diacylglycerol (homo sapiens) + H2O → Rtotal c + H+ + Monoacylglycerol 2 (homo sapiens) in the extracellular space. Lipase, extracellular, encoded by Lipc. MetaNetX MNXR138550.
- H2O + Monoacylglycerol 2 (homo sapiens) → R total 2 position + Glycerol + H+ in the extracellular space. Lipase, extracellular, encoded by Lipc. MetaNetX MNXR138552.
- H+ + Malonyl CoA C24H33N7O19P3S → Acetyl-CoA + CO2 in the peroxisome/glyoxysome. Malonyl-CoA Decarboxylase peroxisomal (EC 4.1.1.9), encoded by Mlycd. Rhea 18781, 18782; KEGG R00233; MetaNetX MNXR101412.
- H2O + Pristanoyl-CoA; 2,6,10,14-tetramethylpentadecanoyl-CoA → CoA + H+ + Pristanic acid in the peroxisome/glyoxysome. Peroxisomal acyl-CoA thioesterase, encoded by Acot2. MetaNetX MNXR103327.
- H2O + Phytanoyl-CoA(4-) → CoA + H+ + Phytanic acid in the peroxisome/glyoxysome. Peroxisomal acyl-CoA thioesterase, encoded by Acot2. MetaNetX MNXR103328.
- Adrenyl coenzyme A + H2O → Adrenic acid + CoA + H+ in the peroxisome/glyoxysome. Peroxisomal acyl-CoA thioesterase (EC 3.1.2.-), encoded by Acot2. MetaNetX MNXR103329.
- Acetyl-CoA + ATP C10H12N5O13P3 + Bicarbonate → ADP C10H12N5O10P2 + H+ + Malonyl CoA C24H33N7O19P3S + Phosphate in the cytosol. Acetyl-CoA carboxylase (EC 6.4.1.2), encoded by (Acaca and Acacb) or Acaca or (Acacb and Acaca) or (Acacb and Acaca) or Acaca or (Acaca and Acacb) or Acaca or Acaca or (Acaca and Acacb) or Acaca. Rhea 11308, 11311; KEGG R00742; MetaNetX MNXR95219.
- H+ + Malonyl CoA C24H33N7O19P3S → Acetyl-CoA + CO2 in the cytosol. Malonyl-CoA Decarboxylase cytoplasmic (EC 4.1.1.9), encoded by Mlycd. Rhea 18781, 18782; KEGG R00233; MetaNetX MNXR101412.